Regulator: YY2 (YY2 transcription factor)
Species: Homo sapiens
Database: CollecTRI2
Regulator class: DNA-binding transcription factor
Content: signed links from curated resources and from text mining of abstracts (ExTRI2); counts in brackets are statements of an increase or a decrease

Activated targets (10):
- BECN1 (beclin 1): ExTRI2; PMID 32195266
- CD276 (CD276 molecule): ExTRI2; PMID 36869048
- CDKN1A (cyclin dependent kinase inhibitor 1A): ExTRI2; PMID 28903375
- FOS (Fos proto-oncogene, AP-1 transcription factor subunit): GOA, SIGNOR (3 up, 0 down); PMID 15087442
- GTSE1 (G2 and S-phase expressed 1): ExTRI2; PMID 32464546
- IFNB1 (interferon beta 1): TFactS; PMID 16260628
- LIN28A (lin-28 RNA binding posttranscriptional regulator A): ExTRI2 (2 up, 0 down); PMID 34180104
- SP7 (Sp7 transcription factor): ExTRI2 (5 up, 0 down); PMID 35457117
- TLE5 (TLE family member 5, transcriptional modulator): ExTRI2 (2 up, 0 down); PMID 27561171
- TP53 (tumor protein p53): ExTRI2, GOA, SIGNOR (4 up, 0 down); PMID 15087442, 28903375

Repressed targets (4):
- IL4 (interleukin 4): ExTRI2 (0 up, 2 down); PMID 26345265
- PHGDH (phosphoglycerate dehydrogenase): ExTRI2 (0 up, 2 down); PMID 37327589
- SLC7A11 (solute carrier family 7 member 11): ExTRI2; PMID 35246964
- DNM1L (dynamin 1L): ExTRI2; PMID 37300334

Targets with no sign in the literature, given a positive sign by the database's default rules (3):
- ESRRB (estrogen related receptor beta): ExTRI2; PMID 27791185
- YY1 (YY1 transcription factor): ExTRI2; PMID 22248057
- POU5F1 (POU class 5 homeobox 1): ExTRI2; PMID 27791185
